MNXR201571: reaction in the MetaNetX namespace

Reaction: 16alpha-hydroxydehydroepiandrosterone 3-sulfate (MNXM1108159) [side 1] + 2 Na(+) (MNXM27) [side 1] = 16alpha-hydroxydehydroepiandrosterone 3-sulfate (MNXM1108159) [side 2] + 2 Na(+) (MNXM27) [side 2]
Mass and charge balanced. Transport between compartments.
Compounds:
- 16alpha-hydroxydehydroepiandrosterone 3-sulfate (MNXM1108159; chebi:87538), C19H27O6S, charge -1, SMILES C[C@]12CC[C@H](OS(=O)(=O)[O-])CC1=CC[C@@H]1[C@@H]2CC[C@]2(C)C(=O)[C@H](O)C[C@@H]12
- Na(+) (MNXM27; chebi:29101), Na, charge 1, SMILES [Na+]

The same reaction in each source database:
- Rhea 71391: 16alpha-hydroxydehydroepiandrosterone 3-sulfate(out) + 2 Na(+)(out) = 16alpha-hydroxydehydroepiandrosterone 3-sulfate(in) + 2 Na(+)(in)
